Organism: Novosphingobium aromaticivorans (strain ATCC 700278 / DSM 12444 / CCUG 56034 / CIP 105152 / NBRC 16084 / F199)

Sub-pathway: malonyl-CoA from acetyl-CoA
Step 1 of 1: Acetyl-coenzyme A carboxylase carboxyl transferase subunit beta, gene accD (Saro_1300), UniProt Q2G8S9, EC 2.1.3.15
  N(6)-carboxybiotinyl-L-lysyl-[protein] + acetyl-CoA = N(6)-biotinyl-L-lysyl-[protein] + malonyl-CoA [RHEA:54728]
  Cofactors: Zn(2+)
  Location: Cytoplasm
  Function: Component of the acetyl coenzyme A carboxylase (ACC) complex. Biotin carboxylase (BC) catalyzes the carboxylation of biotin on its carrier protein (BCCP) and then the CO(2) group is transferred by the transcarboxylase to acetyl-CoA to form malonyl-CoA.
  Evidence for the pathway: by sequence model

Pathway: malonyl-CoA biosynthesis (lipid metabolism) in Novosphingobium aromaticivorans (strain ATCC 700278 / DSM 12444 / CCUG 56034 / CIP 105152 / NBRC 16084 / F199).
